Pathway figure: Summary of the mechanism by which BrZ7 participates in 20E and JH pathways
Paper: Juvenile Hormone Prevents 20-Hydroxyecdysone-induced Metamorphosis by Regulating the Phosphorylation of a Newly Identified Broad Protein. Mei-Juan Cai, et al. J Biol Chem. 2014 Sep 19;289(38):26630-26641. PMC4176204, F12

Caption: A summary of the mechanism by which BrZ7 participates in 20E and JH pathways. 20E induces the interaction of EcRB1 with phosphorylated-USP1, regulates BrZ7 high expression, and maintains BrZ7 non-phosphorylation to modulate 20E response gene expression for metamorphosis. JH induces BrZ7 phosphorylation via a GPCR-, PLC-, and PKC-signaling pathway. The phosphorylated BrZ7 directs Cal transcription, and the non-phosphorylated Cal interacts with non-phosphorylated USP1 for larval growth.
